Pathway figure: Coinfection of Filifactor alocis with P
Paper: Proteome Analysis of Coinfection of Epithelial Cells with Filifactor alocis and Porphyromonas gingivalis Shows Modulation of Pathogen and Host Regulatory Pathways. A. Wilson Aruni, et al. Infect Immun. 2014 Aug;82(8):3261-3274. PMC4136196, F5
Possible Homo sapiens genes, matched automatically to the figure's text: TRAP1, PPIB, PTMS, HNRNPK, PABPC1, AHNAK

Caption: Coinfection of Filifactor alocis with P. gingivalis showing downregulation of proteins involved in gene expression and protein synthesis pathways. HeLa cells were infected with the F. alocis ATCC 35896 and D-62D strains (MOI of 1:100 [105 epithelial cells]) in monoculture or coculture with P. gingivalis strains as previously reported (). Tandem isobaric mass tagging analysis of cocultures and monocultures was carried out using Orbitrap. The eukaryotic proteins were analyzed using MASCOT, and functional analysis was carried out using Ingenuity pathway analysis software. The gene ontology classification was used for referencing the proteome. F. alocis coinfection with P. gingivalis showed overall downregulation of histone cluster proteins (histone [Hist] H1, Hist 1H1B, Hist 1H1C, and Hist 1H1E) (shown within the circle), peptidyl prolyl isomerase (PPIA and PPIB), and antioxidant enzymes (PRDX1 and PRDX5). Green, downregulation; red, upregulation; solid lines, direct interaction; dotted lines, indirect interaction.
